Organism: Homo sapiens
Source: CORUM
Cell line: HEK293 cells
Purification: anti bait coimmunoprecipitation
Reference: PMID 19380580

Subunits (2):
- TANK (TRAF family member associated NFKB activator): TRAF family member-associated NF-kappa-B activator
- TRAF3 (TNF receptor associated factor 3): TNF receptor-associated factor 3

Complex: TANK-TRAF3 complex
Viruses have evolved several strategies to evade the immune system of the host. Formation of the TRAF3-TANK complex was blocked in the presence of SARS-CoV M protein to inhibit type I interferon production.
Synonyms: TRAF3-TANK complex
Functions: pattern recognition receptor signaling pathway; modulation by virus of host process; positive regulation of type I interferon production; RIG-I signaling pathway; innate immune response; defense response to virus
